Butyrates
Homo sapiens, Comparative Toxicogenomics Database, MeSH D002087

Butyrates results in increased expression of mRNA:
- ALPI, AXIN2, BAK1, CASP8, CDH1, CDKN1A, CLU, DAPK1, GADD45A, HBP1, PTEN (PMID 16042588)
- GSTA2, GSTA4, GSTP1, GSTT2 (PMID 15746163)
- CDKN1B, PPARG (PMID 16112107)
- LGALS1, ST3GAL5 (PMID 15541394)
- ABCB1 (PMID 15711177)
- BCL2L1 (PMID 15177505)
- CST6 (PMID 19503093)
- FGF21 (PMID 22338096)
- FPGS (PMID 20072153)
- GSTA1 (PMID 19800383)
- GSTM2 (PMID 12896903)
- HSP90AB1 (PMID 22009386)
- KLK3 (PMID 11059779)
- MYC (PMID 12414619)
- SLC5A5 (PMID 17967635)
- TGM2 (PMID 10910994)

Butyrates results in decreased expression of mRNA:
- BCL2L1, BIRC5, CCND1, CCT5, CFLAR, MECP2, MMP7, PCNA, PIK3CG, PTGS2, RB1, SPP1 (PMID 16042588)
- CCND2, MIR106B, MIR135B (PMID 26559563)
- DHFR, TYMS (PMID 20072153)
- IL12A, IL12B (PMID 11024006)
- CCNA1 (PMID 17698632)
- MPDU1 (PMID 15541394)
- PKM (PMID 22009386)

Butyrates results in increased expression of protein:
- DPPA2, DPPA3, DPPA4, DPPA5, NANOG (PMID 20201064)
- GSTA1, GSTA2, GSTP1 (PMID 12896903)
- BAX (PMID 20346929)
- BCL2L1 (PMID 15177505)
- CCR3 (PMID 25111027)
- CDKN1A (PMID 12893773)
- CDKN1B (PMID 17431121)
- CSF3 (PMID 7540958)
- CST6 (PMID 19503093)
- FGF21 (PMID 22338096)
- GSTA4 (PMID 15829614)
- H1-0 (PMID 16006241)
- LGALS1 (PMID 15541394)
- PRKCG (PMID 20188713)
- SLC6A3 (PMID 17250655)

Butyrates results in decreased expression of protein:
- CCND1, MAP2K1, MAPK1, MAPK3, RAF1 (PMID 12893773)
- BIRC5, CCNA2, CCNB1, XIAP (PMID 16007142)
- BCL2L1, CCNE1, CTNNB1 (PMID 15177505)
- GTF2A1, GTF2A1L (PMID 16646664)
- IL12RB1, IL12RB2 (PMID 11024006)
- BCL2 (PMID 20346929)
- CCND2 (PMID 26559563)
- GSTT2 (PMID 19800383)

Butyrates results in decreased activity of protein:
- HDAC1, HDAC3, HDAC6 (PMID 15930892)
- CDK1, CDK2 (PMID 16007142)

Butyrates results in increased activity of protein:
- CASP3, CASP8, CASP9 (PMID 15173093)
- CASP7 (PMID 15213223)

Butyrates affects the expression of protein:
- PTGS2, SPP1 (PMID 21459756)
- CDKN1A (PMID 26559563)

Butyrates results in decreased phosphorylation of protein:
- MAPK1, MAPK3 (PMID 20346929)
- RB1 (PMID 14707268)

Butyrates results in increased acetylation of protein:
- H3-4, H4C16 (PMID 12130515)

Butyrates results in decreased secretion of protein:
- IFNG, IL2 (PMID 11024006)

Butyrates results in increased secretion of protein:
- IL10, IL4 (PMID 11024006)

Butyrates results in increased expression of protein alternative form:
- NR3C1 (PMID 17498915)
- TP63 (PMID 20043870)

Butyrates results in increased expression of protein modified form:
- PRKCD, PRKCG (PMID 20188713)

Butyrates results in increased localization of protein:
- AR (PMID 11059779)

Butyrates results in increased expression of mRNA mutant form:
- CFTR (PMID 17541014)

Butyrates results in increased expression of protein mutant form:
- CFTR (PMID 17541014)

Butyrates results in decreased expression of mRNA alternative form:
- NR3C1 (PMID 17498915)

Butyrates results in decreased expression of protein alternative form:
- NR3C1 (PMID 17498915)

Butyrates results in increased expression of mRNA alternative form:
- NR3C1 (PMID 17498915)

Butyrates results in increased cleavage of protein:
- PARP1 (PMID 17431121)

Butyrates results in increased degradation of protein:
- PARP1 (PMID 15177505)

Interactions in context:
- [Butyrates co-treated with benzyloxycarbonylleucyl-leucyl-leucine aldehyde] affects the localization of ACE protein mutant form (PMID 20454656)
- [Butyrates co-treated with benzyloxycarbonylleucyl-leucyl-leucine aldehyde] results in increased activity of ACE protein mutant form (PMID 20454656)
- [Butyrates co-treated with Bortezomib] results in increased activity of ACE protein mutant form (PMID 20454656)
- [Bortezomib co-treated with Butyrates] affects the localization of AIFM1 protein (PMID 12893773)
- [perifosine co-treated with Butyrates] results in increased secretion of AIFM1 protein (PMID 15781658)
- AKT1 protein modified form results in decreased activity of [perifosine co-treated with Butyrates] (PMID 15781658)
- [perifosine co-treated with Butyrates] results in decreased activity of AKT1 protein (PMID 15781658)
- [perifosine co-treated with Butyrates] results in decreased expression of BAK1 protein (PMID 15781658)
- [perifosine co-treated with Butyrates] results in increased activity of BAX protein (PMID 15781658)
- [Bortezomib co-treated with Butyrates] results in increased cleavage of BCL2 protein (PMID 15173093)
- [Tretinoin co-treated with Arsenic Trioxide co-treated with Butyrates] results in increased expression of BCL2A1 mRNA (PMID 12130515)
- [Tretinoin co-treated with Butyrates] results in increased expression of BCL2A1 mRNA (PMID 12130515)
- [Bortezomib co-treated with Butyrates] results in decreased expression of BID protein (PMID 12893773)
- [Butyrates co-treated with Camptothecin] results in decreased expression of BIRC5 protein (PMID 16061681)
- [Bortezomib co-treated with Butyrates] results in increased cleavage of and results in increased activity of CASP3 protein (PMID 12893773)
- Bortezomib promotes the reaction [Butyrates results in increased activity of CASP3 protein] (PMID 15173093)
- [Docosahexaenoic Acids co-treated with Butyrates] results in increased activity of CASP3 protein (PMID 19116882)
- [Eicosapentaenoic Acid co-treated with Butyrates] results in increased activity of CASP3 protein (PMID 19116882)
- [perifosine co-treated with Butyrates] results in increased activity of CASP3 protein (PMID 15781658)
- GSN protein inhibits the reaction [Butyrates results in increased activity of CASP7 protein] (PMID 15213223)
- [Bortezomib co-treated with Butyrates] results in increased cleavage of and results in increased activity of CASP8 protein (PMID 12893773)
- Bortezomib promotes the reaction [Butyrates results in increased activity of CASP8 protein] (PMID 15173093)
- [perifosine co-treated with Butyrates] results in increased activity of CASP8 protein (PMID 15781658)
- [Bortezomib co-treated with Butyrates] results in increased cleavage of and results in increased activity of CASP9 protein (PMID 12893773)
- Bortezomib promotes the reaction [Butyrates results in increased activity of CASP9 protein] (PMID 15173093)
- Butyrates results in increased activity of and results in increased cleavage of CASP9 protein (PMID 20346929)
- GSN protein inhibits the reaction [Butyrates results in increased activity of CASP9 protein] (PMID 15213223)
- Butyrates inhibits the reaction [MECP2 protein binds to CCNA1 promoter] (PMID 17698632)
- [Butyrates co-treated with Camptothecin] results in decreased expression of CCNB1 protein (PMID 16061681)
- Acetylcysteine inhibits the reaction [[Bortezomib co-treated with Butyrates] results in decreased expression of CCND1 protein] (PMID 15173093)
- Acetylcysteine inhibits the reaction [[Vorinostat co-treated with Butyrates] results in decreased expression of CCND1 protein] (PMID 15173093)
- Boc-D-FMK inhibits the reaction [[Bortezomib co-treated with Butyrates] results in decreased expression of CCND1 protein] (PMID 15173093)
- [Bortezomib co-treated with Butyrates] results in decreased expression of CCND1 protein (PMID 12893773, 15173093)
- [[Bortezomib co-treated with Butyrates] results in increased abundance of Reactive Oxygen Species] which results in decreased expression of CCND1 protein (PMID 15173093)
- [Bortezomib co-treated with Butyrates] results in increased cleavage of CDKN1A protein (PMID 15173093)
- [Bortezomib co-treated with Butyrates] results in increased expression of and results in increased cleavage of CDKN1A protein (PMID 12893773)
- CDKN1A protein results in decreased susceptibility to Butyrates (PMID 15942645)
- MIR106B mRNA affects the reaction [Butyrates affects the expression of CDKN1A protein] (PMID 26559563)
- MIR106B mRNA inhibits the reaction [Butyrates results in increased expression of CDKN1A mRNA] (PMID 26559563)
- [Tretinoin co-treated with Butyrates] results in increased expression of CDKN1A mRNA (PMID 12130515)
- Tretinoin promotes the reaction [Butyrates results in increased expression of CDKN1A mRNA] (PMID 17431121)
- Tretinoin promotes the reaction [Butyrates results in increased expression of CDKN1A protein] (PMID 17431121)
- [Bortezomib co-treated with Butyrates] results in increased cleavage of CDKN1B protein (PMID 15173093)
- PPARG protein affects the reaction [Butyrates results in increased expression of CDKN1B mRNA] (PMID 16112107)
- Tretinoin promotes the reaction [Butyrates results in increased expression of CDKN1B mRNA] (PMID 17431121)
- Tretinoin promotes the reaction [Butyrates results in increased expression of CDKN1B protein] (PMID 17431121)
- [Tretinoin co-treated with Arsenic Trioxide co-treated with Butyrates] results in increased expression of CEBPE mRNA (PMID 12130515)
- 2-(2-amino-3-methoxyphenyl)-4H-1-benzopyran-4-one inhibits the reaction [Butyrates results in increased expression of and affects the localization of CFTR protein] (PMID 15304546)
- Butyrates inhibits the reaction [CFTR protein binds to HSPA8 protein] (PMID 15304546)
- Butyrates inhibits the reaction [CFTR protein mutant form binds to HSPA8 protein] (PMID 15304546)
- Butyrates results in increased expression of and affects the localization of and results in increased stability of CFTR protein (PMID 15304546)
- CTCF protein results in decreased susceptibility to Butyrates (PMID 15958555)
- [Butyrates results in increased acylation of Hyaluronic Acid metabolite] inhibits the reaction [[Hyaluronic Acid metabolite binds to Acetates] which results in increased secretion of CXCL8 protein] (PMID 25053413)
- [Bortezomib co-treated with Butyrates] affects the localization of CYCS protein (PMID 12893773)
- [perifosine co-treated with Butyrates] affects the localization of CYCS protein (PMID 15781658)
- [Bortezomib co-treated with Butyrates] affects the localization of DIABLO protein (PMID 12893773)
- Butyrates promotes the reaction [Bezafibrate results in increased expression of FGF21 protein] (PMID 22338096)
- [Butyrates results in decreased activity of HDAC3 protein] which results in increased expression of FGF21 mRNA (PMID 22338096)
- GAD1 protein results in decreased susceptibility to Butyrates (PMID 15369822)
- GSN protein results in increased susceptibility to Butyrates (PMID 15213223)
- Butyrates results in increased expression of and results in increased activity of GSTM2 protein (PMID 12896903)
- Butyrates results in increased expression of and affects the localization of HHEX protein (PMID 16854221)
- [Tretinoin co-treated with Butyrates] results in increased expression of IFIT3 mRNA (PMID 12130515)
- Butyrates inhibits the reaction [IFNA2 protein results in increased expression of PLAUR mRNA] (PMID 12070711)
- Butyrates inhibits the reaction [IFNG protein results in increased expression of PLAUR mRNA] (PMID 12070711)
- Butyrates results in decreased expression of [IL12A protein binds to IL12B protein] (PMID 11024006)
- [Butyrates results in increased acylation of Hyaluronic Acid metabolite] inhibits the reaction [[Hyaluronic Acid metabolite binds to Acetates] which results in increased secretion of IL1B protein] (PMID 25053413)
- [Butyrates results in increased acylation of Hyaluronic Acid metabolite] inhibits the reaction [lipopolysaccharide, Escherichia coli O111 B4 results in increased secretion of IL1B protein] (PMID 25053413)
- [Butyrates results in increased acylation of Hyaluronic Acid metabolite] inhibits the reaction [[Hyaluronic Acid metabolite binds to Acetates] which results in increased secretion of IL6 protein] (PMID 25053413)
- bicalutamide inhibits the reaction [Butyrates results in increased expression of KLK3 mRNA] (PMID 11059779)
- [Bortezomib co-treated with Butyrates] results in decreased expression of MAP2K1 protein (PMID 12893773)
- MAP2K1 protein mutant form results in decreased activity of [perifosine co-treated with Butyrates] (PMID 15781658)
- [Bortezomib co-treated with Butyrates] results in decreased expression of MAPK1 protein (PMID 12893773)
- [perifosine co-treated with Butyrates] results in decreased activity of MAPK1 protein (PMID 15781658)
- Acetylcysteine inhibits the reaction [[Bortezomib co-treated with Butyrates] results in increased phosphorylation of and results in increased activity of MAPK10 protein] (PMID 15173093)
- [[Bortezomib co-treated with Butyrates] results in increased abundance of Reactive Oxygen Species] which results in increased phosphorylation of and results in increased activity of MAPK10 protein (PMID 15173093)
- [Bortezomib co-treated with Butyrates] results in increased phosphorylation of and results in increased activity of MAPK10 protein (PMID 15173093)
- [Bortezomib co-treated with Butyrates] results in increased phosphorylation of MAPK14 protein (PMID 12893773)
- [Bortezomib co-treated with Butyrates] results in decreased expression of MAPK3 protein (PMID 12893773)
- [perifosine co-treated with Butyrates] results in decreased activity of MAPK3 protein (PMID 15781658)
- Acetylcysteine inhibits the reaction [[Bortezomib co-treated with Butyrates] results in increased phosphorylation of and results in increased activity of MAPK8 protein] (PMID 15173093)
- [[Bortezomib co-treated with Butyrates] results in increased abundance of Reactive Oxygen Species] which results in increased phosphorylation of and results in increased activity of MAPK8 protein (PMID 15173093)
- [Bortezomib co-treated with Butyrates] results in increased phosphorylation of and results in increased activity of MAPK8 protein (PMID 12893773, 15173093)
- [perifosine co-treated with Butyrates] results in increased activity of MAPK8 protein (PMID 15781658)
- Acetylcysteine inhibits the reaction [[Bortezomib co-treated with Butyrates] results in decreased expression of MCL1 protein] (PMID 15173093)
- Boc-D-FMK inhibits the reaction [[Bortezomib co-treated with Butyrates] results in decreased expression of MCL1 protein] (PMID 15173093)
- [Bortezomib co-treated with Butyrates] results in decreased expression of MCL1 protein (PMID 15173093)
- [[Bortezomib co-treated with Butyrates] results in increased abundance of Reactive Oxygen Species] which results in decreased expression of MCL1 protein (PMID 15173093)
- [Tretinoin co-treated with Arsenic Trioxide co-treated with Butyrates] results in decreased expression of MPO mRNA (PMID 12130515)
- [Bortezomib co-treated with Butyrates] results in increased degradation of PARP1 protein (PMID 12893773)
- [Tretinoin co-treated with Butyrates] results in increased cleavage of PML protein mutant form (PMID 12130515)
- PPP1R1B protein alternative form results in decreased susceptibility to Butyrates (PMID 16061638)
- PPP1R1B protein results in decreased susceptibility to Butyrates (PMID 16061638)
- [Bortezomib co-treated with Butyrates] results in decreased expression of RAF1 protein (PMID 12893773)
- [Tretinoin co-treated with Butyrates] results in increased cleavage of RARA protein mutant form (PMID 12130515)
- Butyrates promotes the reaction [Decitabine results in decreased methylation of RASSF1 promoter] (PMID 18203293)
- Butyrates promotes the reaction [Decitabine results in increased expression of RASSF1 mRNA] (PMID 18203293)
- Butyrates promotes the reaction [Decitabine results in increased expression of RASSF1 protein] (PMID 18203293)
- [Bortezomib co-treated with Butyrates] results in increased degradation of RB1 protein (PMID 12893773)
- Butyrates results in decreased expression of and results in decreased phosphorylation of RB1 protein (PMID 15177505)
- Curcumin inhibits the reaction [RTKN protein results in decreased susceptibility to Butyrates] (PMID 15480428)
- parthenolide inhibits the reaction [RTKN protein results in decreased susceptibility to Butyrates] (PMID 15480428)
- RTKN protein results in decreased susceptibility to Butyrates (PMID 15480428)
- 5-nitro-2-(3-phenylpropylamino)benzoic acid inhibits the reaction [SLC16A1 protein results in increased uptake of Butyrates] (PMID 19023563)
- Acetaldehyde inhibits the reaction [SLC16A1 protein results in increased uptake of Butyrates] (PMID 19023563)
- Acetates inhibits the reaction [SLC16A1 protein results in increased uptake of Butyrates] (PMID 19023563)
- alpha-ketobutyric acid inhibits the reaction [SLC16A1 protein results in increased uptake of Butyrates] (PMID 19023563)
- Aspirin affects the reaction [SLC16A1 protein results in increased uptake of Butyrates] (PMID 19023563)
- Caffeine affects the reaction [SLC16A1 protein results in increased uptake of Butyrates] (PMID 19023563)
- Dronabinol inhibits the reaction [SLC16A1 protein results in increased uptake of Butyrates] (PMID 19023563)
- Indomethacin inhibits the reaction [SLC16A1 protein results in increased uptake of Butyrates] (PMID 19023563)
- Lactic Acid inhibits the reaction [SLC16A1 protein results in increased uptake of Butyrates] (PMID 19023563)
- N-Methyl-3,4-methylenedioxyamphetamine affects the reaction [SLC16A1 protein results in increased uptake of Butyrates] (PMID 19023563)
- p-Chloromercuribenzoic Acid inhibits the reaction [SLC16A1 protein results in increased uptake of Butyrates] (PMID 19023563)
- Propionates inhibits the reaction [SLC16A1 protein results in increased uptake of Butyrates] (PMID 19023563)
- Pyruvic Acid inhibits the reaction [SLC16A1 protein results in increased uptake of Butyrates] (PMID 19023563)
- SLC16A1 protein results in increased uptake of Butyrates (PMID 19023563)
- Theophylline inhibits the reaction [SLC16A1 protein results in increased uptake of Butyrates] (PMID 19023563)
- [Azacitidine co-treated with Butyrates] affects the expression of SLC5A5 mRNA (PMID 17164311)
- [Butyrates co-treated with Decitabine] results in increased expression of SLC5A5 mRNA (PMID 17967635)
- [[Butyrates co-treated with Decitabine] results in increased expression of SLC5A5 mRNA] which results in increased uptake of Iodine (PMID 17967635)
- SLC5A8 protein results in increased transport of [Butyrates co-treated with Sodium] (PMID 15090606)
- Butyrates inhibits the reaction [Cocaine inhibits the reaction [SLC6A3 protein results in increased uptake of Dopamine]] (PMID 17250655)
- Butyrates inhibits the reaction [Mazindol inhibits the reaction [SLC6A3 protein results in increased uptake of Dopamine]] (PMID 17250655)
- Butyrates inhibits the reaction [Tetrachlorodibenzodioxin inhibits the reaction [Tretinoin results in increased expression of TGM2 mRNA]] (PMID 10910994)
- [Butyrates results in increased acylation of Hyaluronic Acid metabolite] inhibits the reaction [[Hyaluronic Acid metabolite binds to Acetates] which results in increased secretion of TNF protein] (PMID 25053413)
- Acetylcysteine inhibits the reaction [[Bortezomib co-treated with Butyrates] results in decreased expression of XIAP protein] (PMID 15173093)
- Boc-D-FMK inhibits the reaction [[Bortezomib co-treated with Butyrates] results in decreased expression of XIAP protein] (PMID 15173093)
- [Bortezomib co-treated with Butyrates] results in decreased expression of XIAP protein (PMID 15173093)
- [[Bortezomib co-treated with Butyrates] results in increased abundance of Reactive Oxygen Species] which results in decreased expression of XIAP protein (PMID 15173093)
- [Butyrates co-treated with Camptothecin] results in decreased expression of XIAP protein (PMID 16061681)

Effects on cell and tissue processes:
- Butyrates inhibits the reaction [Arsenic Trioxide results in increased apoptotic process], in U937 Cells (PMID 14610070)
- Butyrates inhibits the reaction [Dexamethasone results in increased apoptotic process], in T-Lymphocytes, Cell Line, Tumor (PMID 10453071)
- Butyrates promotes the reaction [Dexamethasone results in increased apoptotic process], in T-Lymphocytes, Cell Line, Tumor (PMID 10453071)
- Butyrates results in increased apoptotic process, in T-Lymphocytes, Cell Line, Tumor (PMID 10453071)
- Butyrates results in increased apoptotic process, in Colon, Cell Line, Tumor (PMID 16573382)
- [Ritonavir co-treated with Butyrates] results in increased apoptotic process, in Colon, Cell Line, Tumor (PMID 15504750)
- Butyrates promotes the reaction [Aspirin results in increased cell death], in Ovary, Cell Line, Tumor (PMID 18575740)
- Butyrates promotes the reaction [Salicylic Acid results in increased cell death], in Ovary, Cell Line, Tumor (PMID 18575740)
- Butyrates promotes the reaction [Sodium Chloride results in increased cell differentiation], in HT29 Cells (PMID 11520601)
- Butyrates promotes the reaction [Sodium Chloride results in increased cell differentiation], in Pancreas, Cell Line, Tumor (PMID 11520601)
- Butyrates promotes the reaction [Sodium Chloride results in increased cell differentiation], in K562 Cells (PMID 11520601)
- Butyrates results in increased cell differentiation, in Caco-2 Cells (PMID 20457140)
- Butyrates results in increased cell differentiation, in K562 Cells (PMID 11520601)
- Butyrates results in increased cell differentiation, in HT29 Cells (PMID 11520601)
- Butyrates results in increased cell differentiation, in Pancreas, Cell Line, Tumor (PMID 11520601)
- Butyrates results in increased cell differentiation, in HL-60 Cells (PMID 11520601)
- chrysin inhibits the reaction [Butyrates results in increased cell differentiation], in Caco-2 Cells (PMID 20457140)
- SB 203580 inhibits the reaction [Butyrates results in increased cell differentiation], in K562 Cells (PMID 11520601)
- SB 203580 inhibits the reaction [Butyrates results in increased cell differentiation], in HT29 Cells (PMID 11520601)
- SB 203580 inhibits the reaction [Butyrates results in increased cell differentiation], in Pancreas, Cell Line, Tumor (PMID 11520601)
- Sodium Chloride promotes the reaction [Butyrates results in increased cell differentiation], in HT29 Cells (PMID 11520601)
- Sodium Chloride promotes the reaction [Butyrates results in increased cell differentiation], in Pancreas, Cell Line, Tumor (PMID 11520601)
- Sodium Chloride promotes the reaction [Butyrates results in increased cell differentiation], in K562 Cells (PMID 11520601)
- Butyrates results in decreased cell population proliferation, in HCT116 Cells (PMID 25024815)
- Butyrates results in decreased cell population proliferation, in HT29 Cells (PMID 25024815)
- Butyrates results in decreased cell population proliferation, in Caco-2 Cells (PMID 25024815)
- Butyrates results in decreased cell population proliferation, in Colon, Cell Line, Tumor (PMID 25024815, 26559563)
- Butyrates results in decreased cell population proliferation, in Brain, Cell Line, Tumor (PMID 39674444)
- Butyrates results in decreased glucose import across plasma membrane, in HCT116 Cells (PMID 25024815)
- Butyrates results in decreased glucose import across plasma membrane, in HT29 Cells (PMID 25024815)
- Butyrates results in decreased lactate biosynthetic process, in HCT116 Cells (PMID 25024815)
- Butyrates results in decreased lactate biosynthetic process, in HT29 Cells (PMID 25024815)
- Butyrates results in increased positive regulation of eosinophil differentiation, in Granulocyte Precursor Cells, Cell Line, Tumor (PMID 25111027)
- Aspirin promotes the reaction [Butyrates results in decreased regulation of mitochondrial membrane potential], in Ovary, Cell Line, Tumor (PMID 18575740)
- Butyrates results in decreased regulation of mitochondrial membrane potential, in Ovary, Cell Line, Tumor (PMID 18575740)
